Caption: A Vanillin Production Pathway Proposed in Our Previous Studies,,, from a β-O-4 Middle Unit of Lignin to Monomeric Vanillin During Alkaline Aerobic Oxidation
Paper: Alkaline-Induced
Degradation Pathways of β‑O‑4-Linked
Vanillin Moieties Produced during Lignin
Oxidation and the Effect of Na+‑Cyclic Polyether
Complexes. Yuki Hirano, et al. ACS Omega. 2025 Aug 22;10(35). PMC12423867, F2
Pathway figure: Vanillin Production Pathway Proposed in Our Previous Studies,,,  from a Beta-O-4 Middle Unit of Lignin to Monomeric Vanillin During Alkaline Aerobic Oxidation
